Relations of Homo sapiens PTPRZ1 in HumanCyc, through Pathway Commons
The pairs below are inferred automatically from reactions and complexes. Any citations are for those, not for the pair itself.

PTPRZ1 catalyses a step that precedes the step catalysed by SELENOO [PMID 30270044]; TPST1 [PMID 9501187]; TPST2.